Pathway: 1,4-dihydroxy-2-naphthoate biosynthesis
Organism: Prosthecochloris aestuarii (strain DSM 271 / SK 413)

Class: Quinol/quinone metabolism

Sub-pathway: 1,4-dihydroxy-2-naphthoate from chorismate
Step 2 of 7: 2-succinyl-5-enolpyruvyl-6-hydroxy-3-cyclohexene-1-carboxylate synthase, gene menD (Paes_1878), UniProt B4S4J4, EC 2.2.1.9
  isochorismate + 2-oxoglutarate + H(+) = 5-enolpyruvoyl-6-hydroxy-2-succinyl-cyclohex-3-ene-1-carboxylate + CO2 [RHEA:25593]
  Cofactors: Mg(2+), Mn(2+), thiamine diphosphate
  Function: Catalyzes the thiamine diphosphate-dependent decarboxylation of 2-oxoglutarate and the subsequent addition of the resulting succinic semialdehyde-thiamine pyrophosphate anion to isochorismate to yield 2-succinyl-5-enolpyruvyl-6-hydroxy-3-cyclohexene-1-carboxylate (SEPHCHC).
  Evidence for the pathway: by sequence model
